# The Archaeal 6/7 TMS Protein (Ar6/7) Family (TC 9.B.295)

Transporter Classification Database family. Class 9: Incompletely Characterized Transport Systems; subclass 9.B: Putative transport proteins.

The Archaeal 6/7 TMS Protein (Ar6/7) Family

The proteins of the Ar6/7 family have 6 or 7 TMSs and are somewhat longer than 200 residues. With a second iteration of an NCBI PSI-BLAST search, RodA proteins come up with low scores almost exclusively, suggestion that this family may be related to family TC# 2.A.103.